Organism: Saccharomyces cerevisiae S288C

Components:
- PAF1 (RNA polymerase II-associated protein 1, UniProt P38351)
- LEO1 (RNA polymerase-associated protein LEO1, UniProt P38439)
- RTF1 (RNA polymerase-associated protein RTF1, UniProt P53064)
- CTR9 (RNA polymerase-associated protein CTR9, UniProt P89105)
- CDC73 (Cell division control protein 73, UniProt Q06697)

Evidence: physical interaction evidence used in manual assertion (ECO:0000353); intact:EBI-2436762

Complex: PAF1 complex
Complex Portal accession: CPX-1726
Also called: PAF1C; Cdc73/Paf1 complex; Polymerase Associated Factor 1

A multifunctional complex involved in many aspects of RNA polymerase II (Pol II) transcriptional regulation, including transcriptional elongation, 3'-terminal end processing, and histone modification. Role in 3'-end formation of mRNAs, required for the recruitment of cleavage and polyadenylation factors CFT1 and PCF11 to RNA polymerase II. Required for activation of the RAD6/UBC2-BRE1 ubiquitin ligase complex, which ubiquitinates histone H2B to form H2BK123ub1. Also required for the methylation of histone H3 by the COMPASS complex (CPX-1039) to form H3K4me, by SET2 to form H3K36me, and by DOT1 to form H3K79me.

Properties: None of the PAF1 complex components are essential for the viability of S. cerevisiae, but functional loss of the complex causes diverse phenotypes including sensitivity to cellular stresses, which is linked to defects in chromatin and transcriptional regulation.

Gene Ontology: RNA polymerase II complex binding (GO:0000993); Cdc73/Paf1 complex (GO:0016593); transcription elongation from RNA polymerase II promoter (GO:0006368)